Malignant hyperthermia
KEGG disease H02646
Category: Musculoskeletal disease

Malignant hyperthermia (MH) is a pharmacogenetic disorder of skeletal muscle most often associated with the administration of volatile general anesthetic agents and/or the muscle relaxant succinylcholine. MH is likely to be fatal if untreated. In most cases, MH is caused by a defect in the ryanodine receptor.

Genes
- (MHS1) RYR1 (ryanodine receptor 1)
- (MHS5) CACNA1S (calcium voltage-gated channel subunit alpha1 S)

Classification
- Human diseases in ICD-11 classification > 08 Diseases of the nervous system > Diseases of neuromuscular junction or muscle > Primary disorders of muscles > 8C78  Malignant hyperthermia or hyperpyrexia

Cross-references
- ICD-11: 8C78
- MeSH: D008305
- OMIM: 145600 601887

References
- Mullins MF. Malignant Hyperthermia: A Review. J Perianesth Nurs 33:582-589 (2018) doi:10.1016/j.jopan.2017.04.008
- Rosenberg H et al. Malignant hyperthermia: a review. Orphanet J Rare Dis 10:93 (2015) doi:10.1186/s13023-015-0310-1
- Otsu K et al. Cosegregation of porcine malignant hyperthermia and a probable causal mutation in the skeletal muscle ryanodine receptor gene in backcross families. Genomics 11:744-50 (1991) PMID:1774073 [MHS1]
- Monnier N et al. Malignant-hyperthermia susceptibility is associated with a mutation of the alpha 1-subunit of the human dihydropyridine-sensitive L-type voltage-dependent  calcium-channel receptor in skeletal muscle. Am J Hum Genet 60:1316-25 (1997) PMID:9199552 [MHS5]
